Possible Homo sapiens genes, matched automatically to the figure's text: KLF4, KLF5, MUC5AC

Caption: A proposed model depicts that canonical Notch signaling augments the expression of Klf4/5, resulting in conjunctival goblet cell differentiation by down-regulating proliferation and up-regulating transcription of Muc 5/ac in conjunctival epithelium. However, OSdnMAML1 blocks canonical Notch pathway, down-regulates Klf4/5, impairs Muc 5/ac synthesis and abrogates goblet cell differentiation (Courtesy of Development)
Paper: Wakayama symposium: role of canonical Notch signaling in conjucntival goblet cell differentiation and dry eye syndrome. Chia-Yang Liu. BMC Ophthalmol. 2015;15(Suppl 1):152. PMC4895251, Fig. 3
Pathway figure: Proposed model depicts that canonical Notch signaling augments the expression of Klf4/5, resulting in conjunctival goblet cell differentiation by down-regulating proliferation and up-regulating transcription of Muc 5/ac in conjunctival epithelium
